EC 4.4.1.35: L-cystine beta-lyase

Reaction catalysed:
- L-cystine + H2O = S-sulfanyl-L-cysteine + pyruvate + NH4(+)
Comments:
- The enzyme cleaves a carbon-sulfur bond, releasing L-thiocysteine and an unstable enamine product that tautomerizes to an imine form, which undergoes a hydrolytic deamination to form pyruvate and ammonia.
- The latter reaction, which can occur spontaneously, can also be catalyzed by EC 3.5.99.10.
- The enzyme from Brassica oleracea var. italica (broccoli) does not act on cysteine or cystathionine.
Class: Lyases (EC 4.-.-.-) > Carbon-sulfur lyases (EC 4.4.-.-) > Carbon-sulfur lyases (EC 4.4.1.-)
Rhea reactions: L-cystine + H2O = S-sulfanyl-L-cysteine + pyruvate + NH4(+) (RHEA:24927)
Cofactors recorded on its proteins: pyridoxal 5'-phosphate (1)

Swiss-Prot proteins (1 in 1 organisms):
- Arabidopsis thaliana (Mouse-ear cress): CORI3 (Q9SUR6)
